Relations between molecules in a Homo sapiens pathway from PathBank.
Pathway Commons derived these pairs by rule from the database's reactions. Any PMIDs belong to those reactions, and may not test the pair.

ACAT1 catalyses a step that precedes the step catalysed by ACAT2 [PMID 5725512, 15733928, 17371050]; HMGCS2 [PMID 676035, 3709573, 5725512, 7893153, 11479731, 17371050].
ACAT2 catalyses a step that precedes the step catalysed by ACAT1 [PMID 5725512, 15733928, 17371050]; HMGCS2 [PMID 1358203, 7893153, 15733928].
CYP51A1 catalyses a step that precedes the step catalysed by TM7SF2 [PMID 2007571, 3771545, 8619637, 11969204, 12618959, 16784888 and 1 more].
DHCR24 catalyses a step that precedes the step catalysed by CYP51A1, MSMO1; EBP [PMID 10391218, 10391219, 11519011, 14404284, 17984220, 19520779 and 2 more]; SC5D [PMID 3037232, 10344195, 10786622, 11519011, 12189593, 17984220 and 2 more].
EBP catalyses a step that precedes the step catalysed by DHCR24 [PMID 3037232, 9894009, 10391219, 11519011, 12133002, 17984220 and 2 more]; SC5D [PMID 2422166, 3997841, 9291139, 9894009, 10344195, 10391218 and 8 more].
FDFT1 catalyses a step that precedes the step catalysed by SQLE [PMID 7864626, 10666321, 10896663].
FDPS catalyses a step that precedes the step catalysed by GGPS1 [PMID 7295734, 9741684, 10026212, 16684881, 16698791, 33246356].
GGPS1 catalyses a step that precedes the step catalysed by FDPS [PMID 7295734, 9741684, 10026212, 16684881, 16698791, 33246356].
HMGCS2 catalyses a step that precedes the step catalysed by ACAT1 [PMID 676035, 3709573, 5725512, 7893153, 11479731, 17371050]; ACAT2 [PMID 1358203, 7893153, 15733928].
LSS catalyses a step that precedes the step catalysed by CYP51A1 [PMID 2007571, 3771545, 5918048, 8593458, 8619637, 11969204 and 2 more]; DHCR24 [PMID 1577721, 3356951, 3746668, 5918048, 8593458, 14404284 and 3 more].
MSMO1 catalyses a step that precedes the step catalysed by NSDHL [PMID 240818, 4401584, 7228857, 8663358, 10710235, 12829805 and 1 more].
MVD catalyses a step that precedes the step catalysed by FDPS [PMID 7295734, 8188698, 8626466, 9741684, 10026212, 16684881 and 2 more]; GGPS1 [PMID 6833883, 8626466, 9741684, 10026212, 16684881, 16698791 and 6 more].
NSDHL catalyses a step that precedes the step catalysed by HSD17B7 [PMID 4401584, 10710235, 11969204, 12829805, 14506130].
SC5D catalyses a step that precedes the step catalysed by DHCR24, EBP.
SQLE catalyses a step that precedes the step catalysed by LSS [PMID 5918048, 8593458, 10666321, 14766201].
TM7SF2 catalyses a step that precedes the step catalysed by DHCR24; MSMO1 [PMID 16784888].
4a-Carboxy-4b-methyl-5a-cholesta-8,24-dien-3b-ol is consumed under control of NSDHL.
Coenzyme A is consumed under control of ACAT1, ACAT2.
Each of acetoacetyl-CoA, acetyl-CoA is consumed under control of ACAT1, ACAT2, HMGCS2.
water is consumed under control of HMGCS2.
squalene is consumed under control of SQLE [PMID 10666321].
(S)-2,3-epoxysqualene is consumed under control of LSS [PMID 5918048, 8593458, 14766201, 17925399, 17925400, 18830876 and 1 more].
(3S)-3-hydroxy-3-methylglutaryl-CoA is consumed under control of HMGCR [PMID 2991281, 6833883, 17015489, 18216769].
hexadecanoic acid is consumed under control of LIPA, SOAT1.
(R)-5-diphosphomevalonic acid is consumed under control of MVD [PMID 6833883, 8188698, 8626466, 17015489, 18216769].
prenyl diphosphate is consumed under control of FDPS, GGPS1 [PMID 9741684, 10026212, 16684881, 33246356]; IDI1.
cholesterol is consumed under control of DHCR24, LIPA; SOAT1 [PMID 8049197, 8407899, 9020103, 9756920, 9857049, 10438503 and 4 more].
5alpha-cholesta-7,24-dien-3beta-ol is consumed under control of DHCR24 [PMID 3037232, 11519011, 17984220, 19520779, 19520780].
lanosterol is consumed under control of CYP51A1 [PMID 2007571, 3771545, 8619637, 11969204, 18694951, 20149798]; DHCR24 [PMID 1577721, 3356951, 3746668, 14404284, 23050906, 24095826].
isopentenyl diphosphate is consumed under control of FDPS, GGPS1, IDI1.
5alpha-cholest-7-en-3beta-ol is consumed under control of DHCR24; EBP [PMID 11111101]; SC5D [PMID 10344195, 10786622, 12189593, 12812989, 14404284, 26114596].
geranyl diphosphate is consumed under control of FDPS, GGPS1 [PMID 9741684, 10026212, 16684881].
2-trans,6-trans-farnesyl diphosphate is consumed under control of FDFT1.
(R)-5-phosphomevalonic acid is consumed under control of PMVK.
desmosterol is consumed under control of DHCR24 [PMID 6833883, 11519011, 17015489, 17984220, 18216769, 19520779 and 2 more].
cholesta-5,7-dien-3beta-ol is consumed under control of DHCR24, EBP, SC5D.
4,4-dimethyl-5alpha-cholesta-8,14,24-trien-3beta-ol is consumed under control of TM7SF2 [PMID 12618959, 16784888].
zymosterol is consumed under control of DHCR24 [PMID 11519011, 14404284, 17984220, 19520779, 19520780, 26114596]; EBP [PMID 2422166, 9894009, 10391218, 10391219, 12133002].
14-demethyllanosterol is consumed under control of DHCR24, MSMO1.
mevalonic acid is consumed under control of MVK [PMID 9392419].
Each of 7-dehydrodesmosterol, 24,25-dihydrolanosterol is consumed under control of DHCR24.
3-Keto-4-methylzymosterol is consumed under control of HSD17B7.
4a-Carboxy-4b-methyl-5a-cholesta-8,24-dien-3b-ol is used to produce 3-Keto-4-methylzymosterol.
Coenzyme A is used to produce acetyl-CoA.
acetoacetyl-CoA is used to produce (3S)-3-hydroxy-3-methylglutaryl-CoA, Coenzyme A, acetyl-CoA.
acetyl-CoA is used to produce (3S)-3-hydroxy-3-methylglutaryl-CoA, Coenzyme A, acetoacetyl-CoA.
water is used to produce (3S)-3-hydroxy-3-methylglutaryl-CoA, Coenzyme A.
squalene is used to produce (S)-2,3-epoxysqualene [PMID 1964954, 10666321].
(S)-2,3-epoxysqualene is used to produce lanosterol [PMID 5918048, 8593458, 14766201, 17925399, 17925400, 18830876 and 1 more].
(3S)-3-hydroxy-3-methylglutaryl-CoA is used to produce Coenzyme A, mevalonic acid.
hexadecanoic acid is used to produce cholesteryl ester, water.
(R)-5-diphosphomevalonic acid is used to produce isopentenyl diphosphate.
prenyl diphosphate is used to produce isopentenyl diphosphate; geranyl diphosphate [PMID 9741684, 10026212, 16684881, 33246356].
cholesterol is used to produce water; cholesteryl ester [PMID 4335615, 4340992, 8049197, 8407899, 9756920, 9829992 and 7 more]; desmosterol [PMID 11111101].
5alpha-cholesta-7,24-dien-3beta-ol is used to produce 5alpha-cholest-7-en-3beta-ol [PMID 7946524, 17984220, 19520779, 19520780]; 7-dehydrodesmosterol [PMID 3997841, 10344195, 12189593, 12812989].
lanosterol is used to produce 4,4-dimethyl-5alpha-cholesta-8,14,24-trien-3beta-ol [PMID 2007571, 3771545, 7946524, 8619637, 10405341, 11111101 and 2 more]; 24,25-dihydrolanosterol [PMID 14404284, 23050906, 24095826]; formic acid.
isopentenyl diphosphate is used to produce 2-trans,6-trans-farnesyl diphosphate, geranyl diphosphate, prenyl diphosphate.
5alpha-cholest-7-en-3beta-ol is used to produce 5alpha-cholesta-7,24-dien-3beta-ol [PMID 7946524]; 5alpha-cholest-8-en-3beta-ol [PMID 4475632, 5810070, 11111101, 12133002]; cholesta-5,7-dien-3beta-ol [PMID 10344195, 12189593, 12812989, 14404284, 26114596].
geranyl diphosphate is used to produce 2-trans,6-trans-farnesyl diphosphate.
2-trans,6-trans-farnesyl diphosphate is used to produce squalene.
(R)-5-phosphomevalonic acid is used to produce (R)-5-diphosphomevalonic acid.
desmosterol is used to produce cholesterol [PMID 6833883, 11111101, 11519011, 17015489, 17984220, 18216769 and 2 more].
cholesta-5,7-dien-3beta-ol is used to produce 5alpha-cholest-7-en-3beta-ol, 7-dehydrodesmosterol, 8-Dehydrocholesterol, calciol; cholesterol [PMID 9465114, 14404284, 15670717, 26114596].
4,4-dimethyl-5alpha-cholesta-8,14,24-trien-3beta-ol is used to produce 14-demethyllanosterol [PMID 7946524, 9878250, 11969204, 12618959, 16784888].
zymosterol is used to produce 5alpha-cholesta-7,24-dien-3beta-ol [PMID 2422166, 10391218, 10391219]; 5alpha-cholest-8-en-3beta-ol [PMID 9291139, 9638657, 11519011, 12162789, 14404284, 17984220 and 3 more].
14-demethyllanosterol is used to produce 4a-Carboxy-4b-methyl-5a-cholesta-8,24-dien-3b-ol [PMID 6299366, 7430141, 14653780]; 4,4-Dimethyl-5a-cholesta-8-en-3b-ol.
4alpha-methylzymosterol is used to produce zymosterol [PMID 11108725].
mevalonic acid is used to produce (R)-5-phosphomevalonic acid.
7-dehydrodesmosterol is used to produce desmosterol [PMID 9465114, 10329655, 11111101]; cholesta-5,7-dien-3beta-ol.
24,25-dihydrolanosterol is used to produce lanosterol.
3-Keto-4-methylzymosterol is used to produce 4alpha-methylzymosterol.
Each of ACAT1, ACAT2 controls production of Coenzyme A, acetoacetyl-CoA, acetyl-CoA.
CYP51A1 controls production of 4,4-dimethyl-5alpha-cholesta-8,14,24-trien-3beta-ol [PMID 2007571, 3771545, 8619637, 11969204, 20149798]; formic acid.
DHCR24 controls production of 4,4-Dimethyl-5a-cholesta-8-en-3b-ol, 5alpha-cholesta-7,24-dien-3beta-ol, 7-dehydrodesmosterol, cholesta-5,7-dien-3beta-ol, desmosterol, lanosterol; cholesterol [PMID 6833883, 11519011, 17015489, 17984220, 18216769, 19520779 and 2 more]; 5alpha-cholest-8-en-3beta-ol [PMID 11519011, 14404284, 17984220, 19520779, 19520780, 26114596]; 5alpha-cholest-7-en-3beta-ol [PMID 3037232, 11519011, 17984220, 19520779, 19520780]; 24,25-dihydrolanosterol [PMID 1577721, 3356951, 3746668, 14404284, 23050906, 24095826].
EBP controls production of cholesterol; 5alpha-cholesta-7,24-dien-3beta-ol [PMID 2422166, 9894009, 10391218, 10391219, 12133002]; 5alpha-cholest-8-en-3beta-ol [PMID 11111101].
FDFT1 controls production of squalene [PMID 1318747, 7864626, 10896663].
Each of FDPS, GGPS1 controls production of geranyl diphosphate [PMID 9741684, 10026212, 16684881, 33246356]; 2-trans,6-trans-farnesyl diphosphate.
HMGCR controls production of Coenzyme A, mevalonic acid.
HMGCS2 controls production of Coenzyme A; (3S)-3-hydroxy-3-methylglutaryl-CoA [PMID 1358203, 7893153, 11479731].
HSD17B7 controls production of 4alpha-methylzymosterol [PMID 12829805].
IDI1 controls production of prenyl diphosphate [PMID 8806705]; isopentenyl diphosphate.
LIPA controls production of cholesteryl ester, water.
LSS controls production of lanosterol [PMID 5918048, 8593458, 14766201, 17925399, 17925400, 18830876 and 1 more].
MSMO1 controls production of 4a-Carboxy-4b-methyl-5a-cholesta-8,24-dien-3b-ol.
MVD controls production of isopentenyl diphosphate.
MVK controls production of (R)-5-phosphomevalonic acid.
NSDHL controls production of 3-Keto-4-methylzymosterol.
PMVK controls production of (R)-5-diphosphomevalonic acid [PMID 6833883, 11111079, 14729858, 16519518, 17015489, 18216769].
SC5D controls production of 5alpha-cholest-7-en-3beta-ol; cholesta-5,7-dien-3beta-ol [PMID 10344195, 10786622, 12189593, 12812989, 14404284, 26114596].
SOAT1 controls production of water; cholesteryl ester [PMID 8049197, 8407899, 9756920, 10438503, 11584272, 15850387 and 2 more].
SQLE controls production of (S)-2,3-epoxysqualene [PMID 10666321].
TM7SF2 controls production of 14-demethyllanosterol [PMID 12618959, 16784888].
Coenzyme A reacts with acetoacetyl-CoA.
acetoacetyl-CoA reacts with acetyl-CoA, water.
acetyl-CoA reacts with water.
hexadecanoic acid reacts with cholesterol.
prenyl diphosphate reacts with isopentenyl diphosphate.
isopentenyl diphosphate reacts with geranyl diphosphate.

Genes (23): ACAT1, ACAT2, CYP51A1, DHCR24, EBP, FDFT1, FDPS, GGPS1, HMGCR, HMGCS2, HSD17B7, IDI1, LIPA, LSS, MSMO1, MVD, MVK, NSDHL, PMVK, SC5D, SOAT1, SQLE, TM7SF2
Small molecules (35): (3S)-3-hydroxy-3-methylglutaryl-CoA; (R)-5-diphosphomevalonic acid; (R)-5-phosphomevalonic acid; (S)-2,3-epoxysqualene; 14-demethyllanosterol; 2-trans,6-trans-farnesyl diphosphate; 24,25-dihydrolanosterol; 3-Keto-4-methylzymosterol; 4,4-Dimethyl-5a-cholesta-8-en-3b-ol; 4,4-dimethyl-5alpha-cholesta-8,14,24-trien-3beta-ol; 4a-Carboxy-4b-methyl-5a-cholesta-8,24-dien-3b-ol; 4alpha-methylzymosterol; 5alpha-cholest-7-en-3beta-ol; 5alpha-cholest-8-en-3beta-ol; 5alpha-cholesta-7,24-dien-3beta-ol; 7-dehydrodesmosterol; 8-Dehydrocholesterol; Coenzyme A; acetoacetyl-CoA; acetyl-CoA; calciol; cholesta-5,7-dien-3beta-ol; cholesterol; cholesteryl ester; desmosterol; formic acid; geranyl diphosphate; hexadecanoic acid; isopentenyl diphosphate; lanosterol; mevalonic acid; prenyl diphosphate; squalene; water; zymosterol

Pathway: Cerivastatin Action Pathway